4-hydroxyeicosasphinganine 1-phosphate (cpd40196) in ModelSEED biochemistry

formula C20H43NO6P, charge -1; SMILES CCCCCCCCCCCCCCCC[C@@H](O)[C@@H](O)[C@@H]([NH3+])COP(=O)([O-])[O-]; InChIKey PNIYMXIOPMSWEU-ZCNNSNEGSA-M

Synonyms: (2S,3S,4R)-2-ammonio-3,4-dihydroxyicosyl phosphate; (2S,3S,4R)-2-azaniumyl-3,4-dihydroxyeicosyl phosphate; (2S,3S,4R)-2-azaniumyl-3,4-dihydroxyicosyl phosphate; C20 phytosphingosine 1-phosphate; C20 phytosphingosine 1-phosphate anion

ChEBI 64884

Consumed in:
- H2O + 4-hydroxyeicosasphinganine 1-phosphate => Phosphate + (4R)-hydroxyeicosasphinganine (rxn50183)
- 4-hydroxyeicosasphinganine 1-phosphate <=> Phosphoethanolamine + 2-hydroxyoctadecanal (rxn50227)